DNA methyltransferase inhibition leading to population decline (2)
Adverse outcome pathway 337, AOP-Wiki. Short name: DNMT inhibtion leading to population decline (2)

Events in order:
1. Molecular initiating event: Increase, DNA methyltransferase inhibition [molecular level]
2. Key event: Decrease, Global DNA methylation [molecular level]
3. Key event: Increase, Caspase transcription [molecular level]
4. Key event: Increase, Ovarian somatic cell apoptosis [cellular level]
5. Key event: Increase, Ovarian follicle breakdown [organ level]
6. Key event: Decrease, Oogenesis [organ level]
7. Adverse outcome: Decrease, Fecundity [individual level]
8. Adverse outcome: Decrease, Population growth rate [population level]

Causal links:
- Increase, DNA methyltransferase inhibition -> Decrease, Global DNA methylation (adjacent, evidence high, quantitative understanding low)
- Decrease, Global DNA methylation -> Increase, Caspase transcription (adjacent, evidence moderate, quantitative understanding low)
- Increase, Caspase transcription -> Increase, Ovarian somatic cell apoptosis (adjacent, evidence moderate, quantitative understanding low)
- Increase, Ovarian somatic cell apoptosis -> Increase, Ovarian follicle breakdown (adjacent, evidence moderate, quantitative understanding low)
- Increase, Ovarian follicle breakdown -> Decrease, Oogenesis (adjacent, evidence moderate, quantitative understanding low)
- Decrease, Oogenesis -> Decrease, Fecundity (adjacent, evidence moderate, quantitative understanding low)
- Decrease, Fecundity -> Decrease, Population growth rate (adjacent, evidence moderate, quantitative understanding low)

Prototypical stressors: 5-Azacytidine (CAS 320-67-2)

Taxa (evidence): Daphnia magna (moderate)
Life stages: Adult, reproductively mature (moderate)
Sex: Female (moderate)

Regulatory relevance (Decrease, Population growth rate):
Maintenance of sustainable fish and wildlife populations (i.e., adequate to ensure long-term delivery of valued ecosystem services) is a widely accepted regulatory goal upon which risk assessments and risk management decisions are based.